Organism: Penicillium citrinum ML-236B
Core enzymes: HR-PKS, HR-PKS

Genes, in cluster order
- mlcH (BAC20561.1; 418 aa, +): acyltransferase MlcH
- mlcG (BAC20562.1; 362 aa, -): trans-acting enoylreductase MlcG
- mlcF (BAC20563.1; 251 aa, +): thioesterase MlcF
- mlcA (BAC20564.1; 3032 aa, -): polyketide synthase MlcA
- mlcC (BAC20565.1; 518 aa, +): cytochrome P450 monooxygenase MlcC
- mlcB (BAC20566.1; 2563 aa, -): polyketide synthase MlcB
- mlcD (BAC20567.1; 1173 aa, +): HMG-CoA reductase MlcD
- mlcE (BAC20568.1; 553 aa, -): major facilitator superfamily transporter MlcE
- mlcR (BAC20569.1; 459 aa, -): transcription factor MlcR

References: PMID 12172803, doi:10.1007/s00438-002-0697-y

The cluster makes compactin (FunBGCs FBGC00040).